MNXR133918: reaction in the MetaNetX namespace

Reaction: 3'-azido-3'-deoxythymidine 5'-phosphate (MNXM35902) + H2O (WATER) = zidovudine (MNXM89353) + phosphate (MNXM9)
Mass and charge balanced.
Compounds:
- 3'-azido-3'-deoxythymidine 5'-phosphate (MNXM35902; metacycM:CPD-12546), C10H12N5O7P, charge -2, SMILES CC1=CN([C@H]2C[C@H](N=[N+]=[N-])[C@@H](COP(=O)([O-])[O-])O2)C(=O)NC1=O
- H2O (WATER; mnx:WATER), H2O, charge 0, SMILES [H]O[H]
- zidovudine (MNXM89353; chebi:10110), C10H13N5O4, charge 0, SMILES CC1=CN([C@H]2C[C@H](N=[N+]=[N-])[C@@H](CO)O2)C(=O)NC1=O
- phosphate (MNXM9; chebi:43474), HO4P, charge -2, SMILES [H]OP(=O)([O-])[O-]
EC numbers: 3.1.3

The same reaction in each source database:
- SABIO-RK 9694: H2O + 3'-Azido-3'-deoxythymidine 5'-phosphate = Phosphate + Zidovudine
